Equation: N-terminal L-methionyl-L-isoleucyl-[protein] + acetyl-CoA = N-terminal N(alpha)-acetyl-L-methionyl-L-isoleucyl-[protein] + CoA + H(+)
Left side:
- N-terminal L-methionyl-L-isoleucyl-[protein]: GENERIC:12713; reactive part N-terminal L-methionyl-L-isoleucine residue (CHEBI:133380)
- acetyl-CoA [acetyl-CoA(4−)]: CHEBI:57288; formula C23H34N7O17P3S, charge -4; SMILES CC(=O)SCCNC(=O)CCNC(=O)[C@H](O)C(C)(C)COP(=O)([O-])OP(=O)([O-])OC[C@H]1O[C@@H](n2cnc3c(N)ncnc32)[C@H](O)[C@@H]1OP(=O)([O-])[O-]
Right side:
- N-terminal N(alpha)-acetyl-L-methionyl-L-isoleucyl-[protein]: GENERIC:12714; reactive part N-terminal N(alpha)-acetyl-L-methionyl-L-isoleucine residue (CHEBI:133379)
- CoA [coenzyme A(4−)]: CHEBI:57287; formula C21H32N7O16P3S, charge -4; SMILES CC(C)(COP(=O)([O-])OP(=O)([O-])OC[C@H]1O[C@@H](n2cnc3c(N)ncnc32)[C@H](O)[C@@H]1OP(=O)([O-])[O-])[C@@H](O)C(=O)NCCC(=O)NCCS
- H(+) [hydron]: CHEBI:15378; formula H, charge 1; SMILES [H+]
Reaction SMILES (left to right): *C(=O)[C@@H](NC(=O)[C@@H]([NH3+])CCSC)[C@@H](C)CC.CC(=O)SCCNC(=O)CCNC(=O)[C@H](O)C(C)(C)COP(=O)([O-])OP(=O)([O-])OC[C@H]1O[C@@H](N2C=NC3=C2N=CN=C3N)[C@H](O)[C@@H]1OP(=O)([O-])[O-]>>*C(=O)[C@@H](NC(=O)[C@H](CCSC)NC(C)=O)[C@@H](C)CC.CC(C)(COP(=O)([O-])OP(=O)([O-])OC[C@H]1O[C@@H](N2C=NC3=C2N=CN=C3N)[C@H](O)[C@@H]1OP(=O)([O-])[O-])[C@@H](O)C(=O)NCCC(=O)NCCS.[H+]
Status: approved, chemically balanced.
Specific form of: N-terminal L-methionyl-[protein] + acetyl-CoA = N-terminal N(alpha)-acetyl-L-methionyl-[protein] + CoA + H(+) (RHEA:75239)

Enzymes curated in Swiss-Prot (7 proteins, 7 organisms):
- Homo sapiens (Human): NAA30 (Q147X3; experimental; PMID:19398576, PMID:37891180)
- Arabidopsis thaliana (Mouse-ear cress): MAK3 (O80438; curator inference; PMID:12897255)
- Drosophila melanogaster (Fruit fly): Naa30A (Q95RC0; by similarity)
- Mus musculus (Mouse): Naa30 (Q8CES0; by similarity)
- Saccharomyces cerevisiae (strain ATCC 204508 / S288c) (Baker's yeast): MAK3 (Q03503; by similarity)
- Schizosaccharomyces pombe (strain 972 / ATCC 24843) (Fission yeast): naa30 (O74311; by similarity)
- Xenopus laevis (African clawed frog): naa30 (Q0IHH1; by similarity)

Literature: PMID:12897255, PMID:11274203, PMID:12890471, PMID:19398576, PMID:16484612

Enzyme classification: EC 2.3.1.256, N-terminal methionine N(alpha)-acetyltransferase NatC
Gene Ontology function: GO:0120518 protein N-terminal-methionine acetyltransferase activity
Cross-references: MetaCyc RXN-17855
Rhea entry RHEA:50524.
